RAF1 (Homo sapiens): relations recorded in PhosphoSitePlus

RAF1 changes the state of MAP2K1 [PMID 1330321, 7565670, 7565795, 7706312, 7731720, 7731726 and 200 more].
RAF1 controls phosphorylation of BAD [PMID 8929531, 8929532, 10558990, 10611223, 10926925, 10976111 and 136 more]; EEF1A2 [PMID 21712546, 22378069, 23911959, 27251275]; KLF10 [PMID 23994618]; MAP2K1 [PMID 1330321, 7706312, 7731720, 7731726, 7760835, 7898932 and 163 more]; MYC [PMID 9315742, 23836654]; PPP1R12A [PMID 11384979, 11719507, 11739394, 11976330, 12563012, 12919947 and 55 more].
RAF1 has its phosphorylation controlled by AKT1 [PMID 8321321, 8349614, 8637718, 9091312, 9933647, 10576742 and 62 more]; KSR1 [PMID 1990291, 7477354, 7760835, 8180183, 8332195, 8503013 and 13 more]; LATS1 [PMID 8321321, 8349614, 8637718, 9091312, 9933647, 10801873 and 61 more]; MAP2K1 [PMID 7542586, 8876196, 9020159, 9234708, 9823899, 9933647 and 106 more]; MAPK3 [PMID 9933647, 14654779, 15642359, 15664191, 16093354, 16407412 and 22 more]; PAK1 [PMID 9234708, 9823899, 9933647, 10712905, 10801448, 10998357 and 75 more]; PAK2 [PMID 9234708, 9823899, 9933647, 10712905, 10801448, 10998357 and 73 more]; PRKACA [PMID 7935389, 8288587, 8321321, 8349614, 8637718, 8816453 and 101 more]; PRKCA [PMID 1386920, 7935389, 8321321, 8349614, 8637718, 10341237 and 25 more]; SRC [PMID 7542586, 7692235, 8876196, 9020159, 9234708, 9689060 and 64 more].
RAF1 has its state changed by AKT1 [PMID 8321321, 8349614, 8637718, 9091312, 9933647, 10576742 and 62 more]; KSR1 [PMID 1990291, 7477354, 7760835, 8180183, 8332195, 8503013 and 31 more]; PAK1 [PMID 9234708, 9823899, 9933647, 10712905, 10801448, 10998357 and 75 more]; PAK2 [PMID 9234708, 9823899, 9933647, 10712905, 10801448, 10998357 and 76 more]; PRKCA [PMID 1386920, 7935389, 8321321, 8349614, 8637718, 10341237 and 29 more]; SRC [PMID 7542586, 7692235, 8876196, 9020159, 9234708, 9689060 and 65 more].